Candidate Homo sapiens genes, from OCR of the figure and alias matching: CDT1, ORC1, WEE1

Caption: The proposed mechanism underlying the inhibitory effect of MLN4924 in prostate cancer cells. MLN4924 inactivates CRLs by inhibiting cullin neddylation and thus induces accumulation of CRLs substrates. These consequently trigger a series of critical cellular effects including DNA damage response, G2 cycle arrest, and apoptosis, which are responsible for growth suppression of prostate cancer cells. DDR, DNA damage response.
Paper: Targeting the Neddylation Pathway to Suppress the Growth of Prostate Cancer Cells: Therapeutic Implication for the Men's Cancer. Xiaofang Wang, et al. Biomed Res Int. 2014;2014:974309. PMC4100379, F5
Pathway figure: The proposed mechanism underlying the inhibitory effect of MLN4924 in prostate cancer cells
